Genome evolution in an ancient bacteria-ant symbiosis: parallel gene loss among Blochmannia spanning the origin of the ant tribe Camponotini
Genome evolution in an ancient bacteria-ant symbiosis: parallel gene loss among Blochmannia spanning the origin of the ant tribe Camponotini. Laura E. Williams, et al. PeerJ. 2015;3:e881. PMC4389277, F4

The pathway for synthesis of vitamin B6 is annotated with gene distribution in the six sequenced Blochmannia. Camp Bloch refers to all four sequenced Blochmannia of Camponotus sensu stricto, which have the same gene content for this pathway. A plus sign indicates an intact gene, a minus sign indicates a missing gene, and a psi symbol indicates a pseudogene.

Text mining of the figure suggests these Homo sapiens genes: ALDH7A1, BCR
